Gene cluster studied by experiment.
Organism: Bacteroides fragilis
Genome: CR626927.1, 1808337-1822427
Loci: BF1551-BF1565
Evidence: sequence homology analysis, microscopy
PMID: 20829291

Genes in order:

BF9343_1475 (rmlA1), 1-891 (+)
BF9343_1476 (rmlC2), 891-1466 (+)
BF9343_1477, 1475-1876 (+)
BF9343_1478, 1896-3212 (+)
BF9343_1479, 3219-4163 (+)
BF9343_1480, 4156-5595 (+): transporter, TC 2.A.66.2.23
BF9343_1481, 5790-6716 (+): CAZyme, GT8
BF9343_1482, 6713-7627 (+)
BF9343_1483, 7627-8580 (+)
BF9343_1484, 8594-9391 (+): CAZyme, GT2 + GT2_Glycos_transf_2
BF9343_1485, 9391-10527 (+)
BF9343_1486, 10535-11314 (+): CAZyme, GT2 + GT2_Glycos_transf_2
BF9343_1487, 11302-12120 (+)
BF9343_1488, 12120-13028 (+)
BF9343_1489, 13144-14091 (+): transporter, TC 9.B.146.1.7

Together, these records describe capsule polysaccharide biosynthesis locus of Bacteroides fragilis (PUL0506).